# FKBP-type PPIase
Organism: Homo sapiens
Source: UniProt family, family

Members (7):
1. FKBP11, FKBP15, FKBP1A, FKBP1B, FKBP1C, FKBP2, FKBP3